Canonical signal transduction cascades and mood stabilizer targets in bipolar disorder
Second messenger/signal transduction pathways in major mood disorders: moving from membrane to mechanism of action, part II: bipolar disorder. Mark J. Niciu, et al. CNS Spectr. ;18(5):242-251. PMC3936782, F1

Canonical signal transduction cascades and mood stabilizer targets in bipolar disorder. On the left side of the figure, monoaminergic (serotonin, norepinephrine, and dopamine) neurotransmitter receptors activates the intracellular phosphoinositide second messenger/signal transduction cascade. Phospholipases enzymatically degrade phosphoinositides to inositol triphosphate (IP3) and diacylglycerol (DAG). Lithium (and potentially mood-stabilizing antiepileptic drugs) noncompetitively inhibits inositol monophosphatase (IMPase), which decreases myoinositol uptake and phosphoinositide production in the brain and/or peripheral tissues. Mood stabilizers also inhibit multiple other overactive nodes in intracellular pathways: protein kinase C (PKC), myristolated alanine-rich C kinase substrate (MARCKS), and extracellular regulated protein kinase (ERK)/mitogen-activated protein kinase (MAPK), which coalesces to decrease cAMP-response element binding protein (CREB) phosphorylation and CRE-mediated gene transcription. On the right side of the figure, overactivation of the canonical Wnt/Fz/Dvl/GSK-3β signaling pathway in BD commences when Wnt glycoprotein extracellularly binds to its cognate Frizzled (Fz) receptor. Intracellular Fz activation stimulates Disheveled and GSK-3β phosphorylation, which phosphorylates β-catenin and promotes the formation of a lysosomal destruction complex with the other proteins (axin/APC/GSK-3β/β-catenin). Lithium is a potent GSK-3β inhibitor. Therefore, lithium reduces GSK-3β phosphorylation, decreases β-catenin phosphorylation, and dissociates the destruction complex, which stabilizes β-catenin for nuclear translocation and increases the transcription of β-catenin target genes. Li, lithium; AED, antiepileptic mood stabilizer medication; IMPase, inositol monophosphatase; 5-HT, 5-hydroxytryptamine (serotonin); NE, norepinephrine; DA, dopamine; PLCβ, phospholipase C-beta; IP3, inositol triphosphate; PIP2, phosphoinositide-4,5-bisphosphate; PKC, protein kinase C; CAMKII, calcium-calmodulin dependent protein kinase II; PKA, protein kinase A; MAPK, mitogen-activated protein kinase; ERK, extracellular-regulated kinase; CREB, cyclic adenosine monophosphate (cAMP)-response element binding protein; LEF/TCF, lymphoid enhancer factor/T-cell factor; Fz, frizzled; Dvl, disheveled; APC, adenosis polyposis coli; GSK-3b, glycogen synthase kinase-3 beta; β-Cat, beta-catenin.
